Organism: Escherichia coli K-12 MG1655
General function: sodium ion transport

## Gene Ontology
Function: integral component of membrane; plasma membrane; sodium ion transport; solute:proton antiporter activity

Protein: Uncharacterized Na(+)/H(+) exchanger YjcE (yjcE, b4065, UniProt P32703)